Candidate Homo sapiens genes, from OCR of the figure and alias matching: IL4, IL5, IL13

Caption: The image (by Figdraw) shows the possible mechanism that how baricitinib improves AD: Baricitinib inhibits TH2 cells activation by suppressing JAK-STAT signaling to downregulate the MAPK pathway, PI3K/Akt pathway, and mTOR pathway, decreasing B cell activation and reducing TH2 cytokine and IgE expression
Paper: Off-label use of Baricitinib improves moderate and severe atopic dermatitis in China through inhibiting MAPK and PI3K/Akt/mTOR pathway via targeting JAK-STAT signaling of CD4+ cells. Shuang Chen, et al. Front Pharmacol. 2024;15(NA). PMC10937442, F8
Pathway figure: Off-label use of Baricitinib improves moderate and severe atopic dermatitis in China through inhibiting MAPK and PI3K/Akt/mTOR pathway via targeting JAK-STAT signaling of CD4+ cells
